# Chikusetsusaponin III
KEGG compound C17539

Properties:
  Formula: C47H80O17
  Exact mass: 916.5396
  Mol weight: 917.13

Classification:
  Phytochemical compounds > Terpenoids > Triterpenoids (C30) > Dammarenes
  Glycosides > O-glycosides > Saponins > Triterpenoid

Cross-references:
  CAS: 29845-71-4
  PubChem: 96023884
  NIKKAJI: J586.025C
